THP1 (SGD:S000005433)
Organism: Saccharomyces cerevisiae S288C
Type: Gene Ontology causal activity model

Annotated activities:
- THP1 has RNA binding [direct assay: PMID 12702719]
- THP1 has double-stranded DNA binding [direct assay: PMID 12702719]
- THP1 acts in nuclear mRNA surveillance [mutant phenotype: PMID 18003937]
- THP1 acts in post-transcriptional tethering of RNA polymerase II gene DNA at nuclear periphery [mutant phenotype: PMID 18003937]
- THP1 acts in transcription-coupled nucleotide-excision repair [mutant phenotype: PMID 17537816]
- THP1 acts in mRNA export from nucleus [mutant phenotype: PMID 12411502]
- THP1 acts in cellular bud site selection [high throughput mutant phenotypic: PMID 11452010]
- THP1 acts in mRNA 3'-end processing [mutant phenotype: PMID 18614048]
- THP1 acts in transcription elongation by RNA polymerase II [mutant phenotype: PMID 11139493]
Other statements:
- THP1 (located in nuclear envelope) [direct assay: PMID 12206772]
- THP1 (located in nucleus) [direct assay: PMID 11139493]
- THP1 (part of transcription export complex 2) [direct assay: PMID 15311284]